# References for The Respiratory Supercomplex Factor (Rcf) Family (TC 8.A.112)

Liu, Y., N. Soetandyo, J.G. Lee, L. Liu, Y. Xu, W.M. Clemons, Jr, and Y. Ye. (2014). USP13 antagonizes gp78 to maintain functionality of a chaperone in ER-associated degradation. Elife 3: e01369.
Shimizu, K., M. Tani, H. Watanabe, Y. Nagamachi, Y. Niinaka, T. Shiroishi, S. Ohwada, A. Raz, and J. Yokota. (1999). The autocrine motility factor receptor gene encodes a novel type of seven transmembrane protein. FEBS Lett. 456: 295-300.
Wang, Y.J., Y. Bian, J. Luo, M. Lu, Y. Xiong, S.Y. Guo, H.Y. Yin, X. Lin, Q. Li, C.C.Y. Chang, T.Y. Chang, B.L. Li, and B.L. Song. (2017). Cholesterol and fatty acids regulate cysteine ubiquitylation of ACAT2 through competitive oxidation. Nat. Cell Biol. 19: 808-819.
Zhou, S., P. Pettersson, J. Huang, J. Sjöholm, D. Sjöstrand, R. Pomès, M. Högbom, P. Brzezinski, L. Mäler, and P. Ädelroth. (2018). Solution NMR structure of yeast Rcf1, a protein involved in respiratory supercomplex formation. Proc. Natl. Acad. Sci. USA 115: 3048-3053.
Zhou, S., P. Pettersson, J. Huang, P. Brzezinski, R. Pomès, L. Mäler, and P. Ädelroth. (2021). NMR Structure and Dynamics Studies of Yeast Respiratory Supercomplex Factor 2. Structure 29: 275-283.e4.